Reaction: PMF [side 1] + dTMP [side 1] = PMF [side 2] + dTMP [side 2]
Mass and charge balanced. Transport between compartments.

The same reaction in each source database:
- BiGG: DTMP C10H13N2O8P [cytosol] + H+ [cytosol] = DTMP C10H13N2O8P [extracellular] + H+ [extracellular]
- ModelSEED: H+ [outside] + dTMP [outside] = H+ [inside] + dTMP [inside]

Names: DTMP transport inout via proton symport; TRANS-RXNAVI-27988.ce.brachyexp.TMP_TMP; dTMP transport in/out via proton symport

Source identifiers: BiGG DTMPt6, ModelSEED rxn05679
MetaNetX MNXR97805
